Curated chemical-gene interactions, Comparative Toxicogenomics Database
Organism: Dugesia japonica

The compound affects the activity of protein:
- MAO (PMID 25644215)

Compound: Cadmium (MeSH D002104)
